Drug: Omadacycline (USAN)
KEGG drug D09647

Properties
Formula: C29H40N4O7
Exact mass: 556.2897
Mol weight: 556.65

Efficacy
Antibiotic, Protein biosynthesis inhibitor

Targets
30S ribosomal subunit

Pathways of the targets
Ribosome (ko03010)

Interactions
Drug interaction

Class
Antibacterial
DG01197  Tetracycline antibiotic

Classification
Anatomical Therapeutic Chemical (ATC) classification > J ANTIINFECTIVES FOR SYSTEMIC USE > J01 ANTIBACTERIALS FOR SYSTEMIC USE > J01A TETRACYCLINES > J01AA Tetracyclines > J01AA15 Omadacycline
Drug groups > Antibacterial > DG01197  Tetracycline antibiotic > DG01198  Omadacycline
Antimicrobials > Antibacterials > Protein biosynthesis inhibitor > Tetracycline

Comment
ATC code: J01AA15
Chemical structure group: DG01198
Product (DG01198): D09940<US>

Cross-references
CAS: 389139-89-3
PubChem: 124490387
LigandBox: D09647
